Pathway figure: Tumor suppressor p53 and its signaling pathway
Paper: Tumor suppressor p53 meets microRNAs. Zhaohui Feng, et al. J Mol Cell Biol. 2011 Feb;3(1):44-50. PMC3030969, F1
Possible Homo sapiens genes, matched automatically to the figure's text: MDM2, HDAC5, USP7, SIRT5, HDAC1, SIRT3, HDAC6, RRM2B, SIRT4, RCHY1, TNFRSF10B, HDAC11, VCAN, SIRT2, HDAC4, HDAC9, SIRT1, SIRT7, UBE2I, OPN1LW, GADD45A, ST13, SIRT6, HDAC7, PIAS1, GLS2, ATM, TP53, HDAC10, TIGAR, PRSS55, GTSE1, HDAC8, HDAC3, SETD7, SERPINE1, BBC3, SCO2, EP300, ATR, HDAC2, COP1, PPM1D, BAX

Caption: Tumor suppressor p53 and its signaling pathway. A wide variety of intracellular and extracellular stress signals are detected by the cell and communicated to the p53 protein by numerous mediators (shown are representative mediators). Stress signals result in the degradation of the MDM2 protein and the increase in the levels and activity of the p53 protein. Depending on the cell type, environmental context and the type and/or degree of stress, activated p53 selectively transcribes a group of its target genes (shown are representative genes) and initiates various cellular responses to exert its function in tumor suppression.
